erythronate-4-phosphate dehydrogenase
KEGG ortholog K03473
Symbol: pdxB
EC: 1.1.1.290

## Reactions catalysed
4-Phospho-D-erythronate + NAD+ <=> 2-Oxo-3-hydroxy-4-phosphobutanoate + NADH + H+ (R04210)

## Pathways
Vitamin B6 metabolism (map00750)
Metabolic pathways (map01100)
Biosynthesis of cofactors (map01240)

## Modules
Pyridoxal phosphate biosynthesis, erythrose-4P => pyridoxal-P (M00124)

## Functional classification
Enzymes > 1. Oxidoreductases > 1.1  Acting on the CH-OH group of donors > 1.1.1  With NAD+ or NADP+ as acceptor > 1.1.1.290  4-phosphoerythronate dehydrogenase

## Genes in model organisms
Escherichia coli K-12 MG1655: pdxB
Pseudomonas aeruginosa PAO1: pdxB

## Cross-references
COG: COG0111

## References
Pease AJ et al. Positive growth rate-dependent regulation of the pdxA, ksgA, and pdxB genes of Escherichia coli K-12. J Bacteriol 184:1359-69 (2002) doi:10.1128/JB.184.5.1359-1369.2002
Schoenlein PV et al. Divergent transcription of pdxB and homology between the pdxB and serA gene products in Escherichia coli K-12. J Bacteriol 171:6084-92 (1989) PMID:2681152
